MNXR119580: reaction in the MetaNetX namespace

Reaction: 4-(beta-D-ribofuranosyl)aminobenzene 5'-phosphate (MNXM114455) + fumarate (MNXM737340) = 4-(beta-D-ribofuranosyl)-N-succinylaminobenzene 5'-phosphate (MNXM147816)
Mass and charge balanced.
EC numbers: 4.3.2; 4.3.2.-

The same reaction in each source database:
- MetaCyc RXN-15742: 4-(beta-D-ribofuranosyl)-N-succinylaminobenzene 5'-phosphate => 4-(beta-D-ribofuranosyl)aminobenzene-5'-phosphate + fumarate
- ModelSEED rxn46469: 4-(beta-D-ribofuranosyl)-N-succinylaminobenzene 5'-phosphate = Fumarate + 4-(beta-D-ribofuranosyl)aminobenzene-5'-phosphate
